A KEGG ortholog group

Functional classification
* KEGG Orthology (KO) > Not Included in Pathway or Brite > Unclassified: genetic information processing > Viral proteins

The ortholog described above: Ackermannviridae homing endonuclease
KEGG ortholog K27232
